# Naphthalene degradation, naphthalene => salicylate
KEGG module M00534
Class: Pathway modules > Xenobiotics biodegradation > Aromatics degradation

Reaction steps
1. Naphthalene => cis-1,2-Dihydronaphthalene-1,2-diol. Naphthalene + Oxygen + NADH + H+ <=> cis-1,2-Dihydronaphthalene-1,2-diol + NAD+ (R02968, EC 1.14.12.12); catalysed by naphthalene 1,2-dioxygenase ferredoxin component (nahAb, nagAb, K14578), naphthalene 1,2-dioxygenase subunit alpha (nahAc, ndoB, K14579), naphthalene 1,2-dioxygenase subunit beta (nahAd, ndoC, K14580), naphthalene 1,2-dioxygenase ferredoxin reductase component (nahAa, nagAa, K14581).
2. cis-1,2-Dihydronaphthalene-1,2-diol => Naphthalene-1,2-diol. cis-1,2-Dihydronaphthalene-1,2-diol + NAD+ <=> Naphthalene-1,2-diol + NADH + H+ (R04115, EC 1.3.1.29); catalysed by cis-1,2-dihydro-1,2-dihydroxynaphthalene/dibenzothiophene dihydrodiol dehydrogenase (nahB, doxE, K14582).
3. Naphthalene-1,2-diol => 2-Hydroxychromene-2-carboxylate. Naphthalene-1,2-diol + Oxygen <=> 2-Hydroxychromene-2-carboxylate (R04117, EC 1.13.11.56); catalysed by 1,2-dihydroxynaphthalene dioxygenase (nahC, K14583).
4. 2-Hydroxychromene-2-carboxylate => trans-o-Hydroxybenzylidenepyruvate. trans-o-Hydroxybenzylidenepyruvate <=> 2-Hydroxychromene-2-carboxylate (R05137, EC 5.99.1.4); catalysed by 2-hydroxychromene-2-carboxylate isomerase (nahD, K14584).
5. trans-o-Hydroxybenzylidenepyruvate => Salicylaldehyde. Salicylaldehyde + Pyruvate <=> trans-o-Hydroxybenzylidenepyruvate + H2O (R05136, EC 4.1.2.45); catalysed by trans-o-hydroxybenzylidenepyruvate hydratase-aldolase (nahE, K14585).
6. Salicylaldehyde => Salicylate. Salicylaldehyde + NAD+ + H2O <=> Salicylate + NADH + H+ (R02941, EC 1.2.1.65, 1.2.1.-); catalysed by salicylaldehyde dehydrogenase (nahF, K00152).

Required orthologs, block by block
1. complex of naphthalene 1,2-dioxygenase subunit alpha (nahAc, ndoB, K14579) + naphthalene 1,2-dioxygenase subunit beta (nahAd, ndoC, K14580) + naphthalene 1,2-dioxygenase ferredoxin component (nahAb, nagAb, K14578) + naphthalene 1,2-dioxygenase ferredoxin reductase component (nahAa, nagAa, K14581)
2. cis-1,2-dihydro-1,2-dihydroxynaphthalene/dibenzothiophene dihydrodiol dehydrogenase (nahB, doxE, K14582)
3. 1,2-dihydroxynaphthalene dioxygenase (nahC, K14583)
4. 2-hydroxychromene-2-carboxylate isomerase (nahD, K14584)
5. trans-o-hydroxybenzylidenepyruvate hydratase-aldolase (nahE, K14585)
6. salicylaldehyde dehydrogenase (nahF, K00152)

Logical definition
K14579+K14580+K14578+K14581 K14582 K14583 K14584 K14585 K00152

Pathways
  Naphthalene degradation (map00626)
  Metabolic pathways (map01100)
  Microbial metabolism in diverse environments (map01120)
  Degradation of aromatic compounds (map01220)

Reaction modules
  RM014  Ring removal from polycyclic aromatic ring
